Pathway figure: Biosynthesis of CoQ in prokaryotes and eukaryotes
Paper: Identification of Escherichia coli ubiB, a Gene Required for the First Monooxygenase Step in Ubiquinone Biosynthesis. Wayne W. Poon, et al. J Bacteriol. 2000 Sep;182(18):5139-5146. PMC94662, F1

Caption: Biosynthesis of CoQ in prokaryotes and eukaryotes. After formation of 3-polyprenyl-4-hydroxybenzoic acid (compound 1), the proposed biosynthetic pathways for CoQ in eukaryotes and in prokaryotes are thought to diverge. The intermediates in the pathway are 2-polyprenylphenol (compound 2); 2-polyprenyl-6-hydroxy-phenol (compound 3); 3,4-dihydroxy-5-polyprenylbenzoic acid (compound 4); 3-methoxy-4-hydroxy-5-polyprenylbenzoic acid (compound 5); 2-polyprenyl-6-methoxy-phenol (compound 6); 2-polyprenyl-6-methoxy-1,4-benzoquinol (compound 7); 2-polyprenyl-3-methyl-6-methoxy-1,4-benzoquinol or 5-demethoxyubiquinol (compound 8); 2-polyprenyl-3-methyl-5-hydroxy-6-methoxy-1,4-benzoquinol or demethyl-QH2 (compound 9); and CoQnH2 (compound 10). In E. coli, n = 8, and compound 2 is referred to as octaprenylphenol. E. coli gene products are identified as Ubi; S. cerevisiae gene products are identified as Coq.
